L-alanine + H(+) = ethylamine + CO2
Rhea reaction RHEA:81707

Left side:
- L-alanine [L-alanine zwitterion]: CHEBI:57972; formula C3H7NO2, charge 0; SMILES C[C@H]([NH3+])C(=O)[O-]
- H(+) [hydron]: CHEBI:15378; formula H, charge 1; SMILES [H+]
Right side:
- ethylamine [ethylaminium]: CHEBI:566789; formula C2H8N, charge 1; SMILES CC[NH3+]
- CO2 [carbon dioxide]: CHEBI:16526; formula CO2, charge 0; SMILES O=C=O
Reaction SMILES (left to right): C[C@H]([NH3+])C(=O)[O-].[H+]>>CC[NH3+].O=C=O
Status: approved, chemically balanced.

Enzymes curated in Swiss-Prot (1 proteins, 1 organisms):
- Camellia sinensis var. sinensis (China tea): AlaDC, Alanine decarboxylase (A0A4S4ESS1; physiological direction left-to-right; experimental; PMID:30717241, PMID:39287621)

Literature: PMID:39287621
